The Voltage-gated K+ Channel β-subunit (Kvβ) Family (TC 8.A.5)
============================================================

Transporter Classification Database family. Class 8: Accessory Factors Involved in Transport; subclass 8.A: Auxiliary transport proteins.

Many β-subunits of voltage-gated K+ channels (VIC superfamily, TC #1.A.1.2.1-3) have been sequenced and functionally characterized. The one from rat has been crystallized, and a 2.1 Å resolution structure is available (Gulbis, 2000). The mammalian β-subunits are 350-410 residues in length. They exhibit extensive sequence similarity with many ubiquitous oxidoreductases, with bacterial stress response proteins and with plant auxin-induced proteins. These β-subunits are to some extent interchangeable, and a variety of alternative splice variants are found. They regulate various aspects of the voltage-gated mammalian channels as well as the Drosophila Shaker K+ channel. Thus they affect the voltage-dependence of the activation process, the rate of deactivation and both N-type and C-type inactivation. The conserved C-terminal domain of the β-subunit interacts with the conserved N-terminal hydrophilic domain of the Shaker α-subunit, the same region that determines the compatibility of α-subunits. The hyperkinetic gene of Drosophila encodes a β-subunit of 546 amino acyl residues that when defective produces the Shaker-like, ether-sensitive leg shaking.

Regulatory β-subunits of other channel proteins of the VIC superfamily (TC #1.A.1) function in distinct regulatory capacities, and some are non-homologous to members of the Kvβ family. Myocardial blood flow is control by oxygen-sensing vascular Kvbeta proteins (Ohanyan et al. 2021).